Inhibitory effects of GLP-1 medicines on immune cell function
Antiinflammatory actions of glucagon-like peptide-1–based therapies beyond metabolic benefits. Chi Kin Wong, et al. J Clin Invest. 2025 Nov 3;135(21). PMC12578379, F3

GLP-1 medicines generally exert inhibitory effects on immune cell function. Across multiple T cell populations, they suppress the secretion of interferon-γ (IFN-γ). In intraepithelial lymphocytes (IELs) and invariant natural killer T (iNKT) cells, GLP-1 medicines also induce cyclic adenosine monophosphate (cAMP) and cAMP-responsive element–binding protein (CREB), indicating engagement of the cAMP/protein kinase A signaling pathway. In IELs specifically, the activation of GLP-1R signaling suppresses phosphorylation of ζ chain–associated protein kinase 70 (ZAP70) and its downstream target SH2 domain–containing leukocyte protein 76 (SLP-76), leading to dampening of proximal T cell receptor signaling and reduced cytokine transcription. This mechanism may be shared by iNKT and other T cells expressing the GLP-1R. In myeloid cells, GLP-1 medicines also attenuate proinflammatory cytokine release, although these effects appear to be primarily indirect

Possible Homo sapiens genes, matched automatically to the figure's text: CXCL12, LCK, ZAP70, TF
Possible Mus musculus genes, matched automatically to the figure's text: Cxcl12, ac, Lck, Zap70, Il1
